MNXR170569: coenzyme F420:CoB-CoM heterodisulfide,ferredoxin reductase

Reaction: 2 oxidized coenzyme F420-(gamma-L-Glu)(n) (MNXM1088840) + 2 reduced [2Fe-2S]-[ferredoxin] (MNXM1089882) + coenzyme M (MNXM399) + coenzyme B (MNXM921) = 2 reduced coenzyme F420-(gamma-L-Glu)(n) (MNXM1088898) + 2 oxidized [2Fe-2S]-[ferredoxin] (MNXM1089881) + coenzyme M-coenzyme B heterodisulfide (MNXM1145)
Not balanced or not checked.
Compounds:
- oxidized coenzyme F420-(gamma-L-Glu)(n) (MNXM1088840; rheaP:12939)
- reduced [2Fe-2S]-[ferredoxin] (MNXM1089882; rheaG:10001)
- coenzyme M (MNXM399; chebi:58319), C2H5O3S2, charge -1, SMILES O=S(=O)([O-])CCS
- coenzyme B (MNXM921; chebi:58596), C11H19NO7PS, charge -3, SMILES C[C@@H](OP(=O)([O-])[O-])[C@H](NC(=O)CCCCCCS)C(=O)[O-]
- reduced coenzyme F420-(gamma-L-Glu)(n) (MNXM1088898; rheaP:14378)
- oxidized [2Fe-2S]-[ferredoxin] (MNXM1089881; rheaG:10000)
- coenzyme M-coenzyme B heterodisulfide (MNXM1145; chebi:58411), C13H22NO10PS3, charge -4, SMILES C[C@@H](OP(=O)([O-])[O-])[C@H](NC(=O)CCCCCCSSCCS(=O)(=O)[O-])C(=O)[O-]
EC numbers: 1.8.98.4 (coenzyme F420:CoB-CoM heterodisulfide,ferredoxin reductase)

The same reaction in each source database:
- Rhea 55744: coenzyme B + 2 oxidized coenzyme F420-(gamma-L-Glu)(n) + coenzyme M + 2 reduced [2Fe-2S]-[ferredoxin] + 4 H(+) = coenzyme M-coenzyme B heterodisulfide + 2 reduced coenzyme F420-(gamma-L-Glu)(n) + 2 oxidized [2Fe-2S]-[ferredoxin]
